FIBP (fibroblast growth factor (acidic) intracellular binding protein)
Signalling relations curated in SPIKE. Organism: Homo sapiens.

Interacts with: EIF6 (Y2H) [PMID 17145710, 17353931]; RNF32 (IP) [PMID 16169070]; FGFBP1 (IP) [PMID 16713569]; OGT (Y2H) [PMID 17145710, 17353931]; MIF (Y2H) [PMID 17145710, 17353931]; AP4B1 (Y2H) [PMID 17145710, 17353931]; GEMIN4 (Y2H) [PMID 17145710, 17353931]; CSNK2B (IP) [PMID 16713569]